Pimeloyl-CoA biosynthesis in Thermocrinis albus (strain DSM 14484 / JCM 11386 / HI 11/12)

Class: Metabolic intermediate metabolism

Sub-pathway: pimeloyl-CoA from pimelate
Step 1 of 1: 6-carboxyhexanoate--CoA ligase, gene bioW (Thal_1538), UniProt D3SN37, EC 6.2.1.14
  heptanedioate + ATP + CoA = 6-carboxyhexanoyl-CoA + AMP + diphosphate [RHEA:14781]
  Cofactors: Mg(2+)
  Function: Catalyzes the transformation of pimelate into pimeloyl-CoA with concomitant hydrolysis of ATP to AMP.
  Evidence for the pathway: by sequence model
